SBML model, repository biomodels-net/path2models: Calcium signaling pathway

Organism: Homo sapiens
Annotated as: KEGG hsa04020, GO:0019722

Model of “Calcium signaling pathway” in “Homo sapiens (human)”
Ca2+ that enters the cell from the outside is a principal source of signal Ca2+. Entry of Ca2+ is driven by the presence of a large electrochemical gradient across the plasma membrane. Cells use this external source of signal Ca2+ by activating various entry channels with widely different properties. The voltage-operated channels (VOCs) are found in excitable cells and generate the rapid Ca2+ fluxes that control fast cellular processes. There are many other Ca2+-entry channels, such as the receptor-operated channels (ROCs), for example the NMDA (N-methyl-D-aspartate) receptors (NMDARs) that respond to glutamate. There also are second-messenger-operated channels (SMOCs) and store-operated channels (SOCs). The other principal source of Ca2+ for signalling is the internal stores that are located primarily in the endoplasmic/sarcoplasmic reticulum (ER/SR), in which inositol-1,4,5-trisphosphate receptors (IP3Rs) or ryanodine receptors (RYRs) regulate the release of Ca2+. The principal activator of these channels is Ca2+ itself and this process of Ca2+-induced Ca2+ release is central to the mechanism of Ca2+ signalling. Various second messengers or modulators also control the release of Ca2+. IP3, which is generated by pathways using different isoforms of phospholipase C (PLCbeta, delta, epsilon, gamma and zeta), regulates the IP3Rs. Cyclic ADP-ribose (cADPR) releases Ca2+ via RYRs. Nicotinic acid adenine dinucleotide phosphate (NAADP) may activate a distinct Ca2+ release mechanism on separate acidic Ca2+ stores. Ca2+ release via the NAADP-sensitive mechanism may also feedback onto either RYRs or IP3Rs. cADPR and NAADP are generated by CD38. This enzyme might be sensitive to the cellular metabolism, as ATP and NADH inhibit it. The influx of Ca2+ from the environment or release from internal stores causes a very rapid and dramatic increase in cytoplasmic calcium concentration, which has been widely exploited for signal transduction. Some proteins, such as troponin C (TnC) involved in muscle contraction, directly bind to and sense Ca2+. However, in other cases Ca2+ is sensed through intermediate calcium sensors such as calmodulin (CALM).
Original Entry
KGML comment: “Creation date: May 20, 2011 16:56:35 +0900 (GMT+09:00)”
KGML version was: 0.71

Compartments: Calcium signaling pathway (size 1)

Species
- Long-term depression: symbol qual_Longterm_depression; KEGG hsa04730; GO:0048169. Original Kegg Entry Long-term depression - Homo sapiens (human)
- Long-term potentiation: symbol qual_Longterm_potentiation; KEGG hsa04720; GO:0048169. Original Kegg Entry Long-term potentiation - Homo sapiens (human)
- Phosphatidylinositol signaling system: symbol qual_Phosphatidylinositol_signaling_system; KEGG hsa04070. Original Kegg Entry Phosphatidylinositol signaling system - Homo sapiens (human)
- Apoptosis: symbol qual_Apoptosis; KEGG hsa04210; GO:0006915. Original Kegg Entry Apoptosis - Homo sapiens (human)
- MAPK signaling pathway: symbol qual_MAPK_signaling_pathway; KEGG hsa04010. Original Kegg Entry MAPK signaling pathway - Homo sapiens (human)
- ITPK: symbol qual_ITPK; KEGG hsa:3706; KEGG hsa:3707; GeneID 3706; GeneID 3707; OMIM:147521; OMIM:147522; Ensembl ENSG00000137825; Ensembl ENSG00000143772. Original Kegg Entry Description for “ITPKA, IP3-3KA, IP3KA”: inositol-trisphosphate 3-kinase A (EC:2.7.1.127) Description for “ITPKB, IP3-3KB, IP3K, IP3K-B, IP3KB, PIG37”: inositol-trisphosphate 3-kinase B (EC:2.7.1.127)
- ADCY: symbol qual_ADCY; KEGG hsa:107; KEGG hsa:109; KEGG hsa:114; GeneID 107; GeneID 109; GeneID 114; OMIM:103072; OMIM:600291. Original Kegg Entry Description for “ADCY1, AC1”: adenylate cyclase 1 (brain) (EC:4.6.1.1) Description for “ADCY3, AC3, KIAA0511”: adenylate cyclase 3 (EC:4.6.1.1) Description for “ADCY8, AC8, ADCY3, HBAC1”: adenylate cyclase 8 (brain) (EC:4.6.1.1)
- PDE1: symbol qual_PDE1; KEGG hsa:5136; KEGG hsa:5137; KEGG hsa:5153; GeneID 5136; GeneID 5137; GeneID 5153; OMIM:171890; OMIM:602987. Original Kegg Entry Description for “PDE1A, HCAM1, HSPDE1A, MGC26303”: phosphodiesterase 1A, calmodulin-dependent (EC:3.1.4.17) Description for “PDE1C, Hcam3”: phosphodiesterase 1C, calmodulin-dependent 70kDa (EC:3.1.4.17) Description for “PDE1B, PDE1B1, PDES1B”: phosphodiesterase 1B, calmodulin-dependent (EC:3.1.4.17)
- NOS: symbol qual_NOS; KEGG hsa:4842; KEGG hsa:4843; KEGG hsa:4846; GeneID 4842; GeneID 4843; GeneID 4846; OMIM:163731; OMIM:163730. Original Kegg Entry Description for “NOS1, IHPS1, N-NOS, NC-NOS, NOS, bNOS, nNOS”: nitric oxide synthase 1 (neuronal) Description for “NOS2, HEP-NOS, INOS, NOS, NOS2A”: nitric oxide synthase 2, inducible Description for “NOS3, ECNOS, eNOS”: nitric oxide synthase 3 (endothelial cell)
- VDAC: symbol qual_VDAC; KEGG hsa:7416; KEGG hsa:7417; KEGG hsa:7419; GeneID 7416; GeneID 7417; GeneID 7419; OMIM:604492; OMIM:193245. Original Kegg Entry Description for “VDAC1, MGC111064, PORIN, VDAC-1”: voltage-dependent anion channel 1 Description for “VDAC2, FLJ23841, POR”: voltage-dependent anion channel 2 Description for “VDAC3, HD-VDAC3, VDAC-3”: voltage-dependent anion channel 3
- PPID: symbol qual_PPID; KEGG hsa:5481; GeneID 5481; OMIM:601753; Ensembl ENSG00000171497; UniProt Q08752 PPID; UniProt E5KN55; hgnc HGNC:9257; EC 5.2.1.8. Original Kegg Entry Description for “PPID, CYP-40, CYPD, MGC33096”: peptidylprolyl isomerase D (EC:5.2.1.8)
- Na+: symbol qual_Na; KEGG C01330; CHEBI:29101. Original Kegg Entry Sodium ion All given names: Sodium cation Na+ Sodium(1+) Sodium ion Formula: Na
- Ca2+: symbol qual_Ca2; KEGG C00076; CHEBI:29108. Original Kegg Entry Calcium ion All given names: Calcium cation Ca2+ Calcium(2+) Calcium ion Formula: Ca
- cADPR: symbol qual_cADPR; KEGG C13050. Original Kegg Entry cADPR All given names: Cyclic ADP-ribose cADPR Formula: C15H21N5O13P2
- NAADP: symbol qual_NAADP; KEGG C13051. Original Kegg Entry NAADP All given names: Nicotinic acid adenine dinucleotide phosphate NAADP Formula: C21H28N6O18P3
- Sphingosine 1-phosphate: symbol qual_Sphingosine_1phosphate; KEGG C06124; CHEBI:37550. Original Kegg Entry Sphing-4-enine 1-phosphate All given names: Sphingosine 1-phosphate Sphing-4-enine 1-phosphate Formula: C18H38NO5P
- NADH: symbol qual_NADH; KEGG C00004; CHEBI:16908. Original Kegg Entry Reduced nicotinamide adenine dinucleotide All given names: NADH DPNH Reduced nicotinamide adenine dinucleotide Formula: C21H29N7O14P2
- ATP: symbol qual_ATP; KEGG C00002; CHEBI:15422. Original Kegg Entry Adenosine 5'-triphosphate All given names: ATP Adenosine 5'-triphosphate Formula: C10H16N5O13P3
- Diglyceride: symbol qual_Diglyceride; KEGG C00165; CHEBI:18035. Original Kegg Entry Diglyceride All given names: Diacylglycerol Diglyceride Formula: C5H6O5R2
- SLC8A: symbol qual_SLC8A; KEGG hsa:6543; KEGG hsa:6546; KEGG hsa:6547; GeneID 6543; GeneID 6546; GeneID 6547; OMIM:601901; OMIM:182305. Original Kegg Entry Description for “SLC8A2, NCX2”: solute carrier family 8 (sodium/calcium exchanger), member 2 Description for “SLC8A1, DKFZp779F0871, FLJ37694, FLJ43417, MGC119581, NCX1”: solute carrier family 8 (sodium/calcium exchanger), member 1 Description for “SLC8A3, NCX3”: solute carrier family 8 (sodium/calcium exchanger), member 3
- Ins(1,4,5)P3: symbol qual_Ins145P3; KEGG C01245; CHEBI:16595. Original Kegg Entry Ins(1,4,5)P3 All given names: D-myo-Inositol 1,4,5-trisphosphate 1D-myo-Inositol 1,4,5-trisphosphate Inositol 1,4,5-trisphosphate Ins(1,4,5)P3 Formula: C6H15O15P3
- cAMP: symbol qual_cAMP; KEGG C00575; CHEBI:17489. Original Kegg Entry cAMP All given names: 3',5'-Cyclic AMP Cyclic adenylic acid Cyclic AMP Adenosine 3',5'-phosphate Adenosine 3',5'-cyclic phosphate cAMP Formula: C10H12N5O6P
- CAMK: symbol qual_CAMK; KEGG hsa:814; KEGG hsa:815; KEGG hsa:816; KEGG hsa:817; KEGG hsa:818; GeneID 814; GeneID 815; GeneID 816. Original Kegg Entry Description for “CAMK4, CaMK_IV, CaMK-GR, IV, MGC36771, caMK”: calcium/calmodulin-dependent protein kinase IV (EC:2.7.11.17) Description for “CAMK2A, CAMKA, KIAA0968”: calcium/calmodulin-dependent protein kinase II alpha (EC:2.7.11.17) Description for “CAMK2B, CAM2, CAMK2, CAMKB, MGC29528”: calcium/calmodulin-dependent protein kinase II beta Description for “CAMK2D, CAMKD, DKFZp686G23119, DKFZp686I2288, MGC44911”: calcium/calmodulin-dependent protein kinase II delta (EC:2.7.11.17) Description for “CAMK2G, CAMK, CAMK-II, CAMKG, FLJ16043, MGC26678”: calcium/calmodulin-depende
- CHP2: symbol qual_CHP2; KEGG hsa:11261; KEGG hsa:5530; KEGG hsa:5532; KEGG hsa:5533; KEGG hsa:5534; KEGG hsa:5535; KEGG hsa:63928; GeneID 11261. Original Kegg Entry Description for “CHP, SLC9A1BP”: calcium binding protein P22 Description for “PPP3CA, CALN, CALNA, CALNA1, CCN1, CNA1, PPP2B”: protein phosphatase 3, catalytic subunit, alpha isozyme (EC:3.1.3.16) Description for “PPP3CB, CALNA2, CALNB, CNA2, PP2Bbeta”: protein phosphatase 3, catalytic subunit, beta isozyme (EC:3.1.3.16) Description for “PPP3CC, CALNA3, CNA3, PP2Bgamma”: protein phosphatase 3, catalytic subunit, gamma isozyme (EC:3.1.3.16) Description for “PPP3R1, CALNB1, CNB, CNB1”: protein phosphatase 3, regulatory subunit B, alpha (EC:3.1.3.16) Description for “PPP3R2, P
- PRKC: symbol qual_PRKC; KEGG hsa:5578; KEGG hsa:5579; KEGG hsa:5582; GeneID 5578; GeneID 5579; GeneID 5582; OMIM:176960; OMIM:176970. Original Kegg Entry Description for “PRKCA, AAG6, MGC129900, MGC129901, PKC-alpha, PKCA, PRKACA”: protein kinase C, alpha Description for “PRKCB, MGC41878, PKC-beta, PKCB, PRKCB1, PRKCB2”: protein kinase C, beta Description for “PRKCG, MGC57564, PKC-gamma, PKCC, PKCG, SCA14”: protein kinase C, gamma (EC:2.7.11.13)
- PTK2B: symbol qual_PTK2B; KEGG hsa:2185; GeneID 2185; OMIM:601212; Ensembl ENSG00000120899; UniProt Q14289 PTK2B; UniProt Q6PID4 PTK2B; hgnc HGNC:9612; EC 2.7.10.2. Original Kegg Entry Description for “PTK2B, CADTK, CAKB, FADK2, FAK2, PKB, PTK, PYK2, RAFTK”: PTK2B protein tyrosine kinase 2 beta
- CD38: symbol qual_CD38; KEGG hsa:683; KEGG hsa:952; GeneID 683; GeneID 952; OMIM:600387; OMIM:107270; Ensembl ENSG00000109743; Ensembl ENSG00000004468. Original Kegg Entry Description for “BST1, CD157”: bone marrow stromal cell antigen 1 (EC:3.2.2.5) Description for “CD38, T10”: CD38 molecule (EC:3.2.2.5)
- PLCE1: symbol qual_PLCE1; KEGG hsa:51196; GeneID 51196; OMIM:608414; Ensembl ENSG00000138193; UniProt Q9P212 PLCE1; hgnc HGNC:17175. Original Kegg Entry Description for “PLCE1, FLJ23659, KIAA1516, MGC167842, NPHS3, PLCE, PPLC”: phospholipase C, epsilon 1
- EGFR: symbol qual_EGFR; KEGG hsa:1956; KEGG hsa:2064; KEGG hsa:2065; KEGG hsa:2066; KEGG hsa:5156; KEGG hsa:5159; GeneID 1956; GeneID 2064. Original Kegg Entry Description for “EGFR, ERBB, ERBB1, HER1, PIG61, mENA”: epidermal growth factor receptor Description for “ERBB2, CD340, HER-2, HER-2/neu, HER2, MLN_19, NEU, NGL, TKR1”: v-erb-b2 erythroblastic leukemia viral oncogene homolog 2, neuro/glioblastoma derived oncogene homolog (avian) Description for “ERBB3, ErbB-3, HER3, LCCS2, MDA-BF-1, MGC88033, c-erbB-3, c-erbB3, erbB3-S, p180-ErbB3, p45-sErbB3, p85-sErbB3”: v-erb-b2 erythroblastic leukemia viral oncogene homolog 3 (avian) (EC:2.7.10.1) Description for “ERBB4, HER4, MGC138404, p180erbB4”: v-erb-a erythroblastic leukemia viral
- GNA: symbol qual_GNA; KEGG hsa:2767; KEGG hsa:2769; KEGG hsa:2776; KEGG hsa:9630; GeneID 2767; GeneID 2769; GeneID 2776; GeneID 9630. Original Kegg Entry Description for “GNA11, GNA-11”: guanine nucleotide binding protein (G protein), alpha 11 (Gq class) Description for “GNA15, GNA16”: guanine nucleotide binding protein (G protein), alpha 15 (Gq class) Description for “GNAQ, G-ALPHA-q, GAQ”: guanine nucleotide binding protein (G protein), q polypeptide Description for “GNA14”: guanine nucleotide binding protein (G protein), alpha 14
- P2RX5: symbol qual_P2RX5; KEGG hsa:1139; KEGG hsa:22953; KEGG hsa:2902; KEGG hsa:2903; KEGG hsa:2905; KEGG hsa:2906; KEGG hsa:5023; KEGG hsa:5024. Original Kegg Entry Description for “CHRNA7, CHRNA7-2, NACHRA7”: cholinergic receptor, nicotinic, alpha 7 Description for “P2RX2, MGC129601, P2X2”: purinergic receptor P2X, ligand-gated ion channel, 2 Description for “GRIN1, MRD8, NMDA1, NMDAR1, NR1”: glutamate receptor, ionotropic, N-methyl D-aspartate 1 Description for “GRIN2A, EPND, NMDAR2A, NR2A”: glutamate receptor, ionotropic, N-methyl D-aspartate 2A Description for “GRIN2C, NMDAR2C, NR2C”: glutamate receptor, ionotropic, N-methyl D-aspartate 2C Description for “GRIN2D, EB11, NMDAR2D, NR2D”: glutamate receptor, ionotropic, N-methyl D-asp
- PLCG: symbol qual_PLCG; KEGG hsa:5335; KEGG hsa:5336; GeneID 5335; GeneID 5336; OMIM:172420; OMIM:600220; Ensembl ENSG00000124181; Ensembl ENSG00000197943. Original Kegg Entry Description for “PLCG1, NCKAP3, PLC-II, PLC1, PLC148, PLCgamma1”: phospholipase C, gamma 1 (EC:3.1.4.11) Description for “PLCG2”: phospholipase C, gamma 2 (phosphatidylinositol-specific) (EC:3.1.4.11)
- SPHK: symbol qual_SPHK; KEGG hsa:56848; KEGG hsa:8877; GeneID 56848; GeneID 8877; OMIM:607092; OMIM:603730; Ensembl ENSG00000063176; Ensembl ENSG00000176170. Original Kegg Entry Description for “SPHK2, SK_2, SK-2, SPK_2, SPK-2”: sphingosine kinase 2 (EC:2.7.1.91) Description for “SPHK1, SPHK”: sphingosine kinase 1 (EC:2.7.1.91)
- PLCZ1: symbol qual_PLCZ1; KEGG hsa:89869; GeneID 89869; OMIM:608075; Ensembl ENSG00000139151; UniProt Q86YW0 PLCZ1; hgnc HGNC:19218; EC 3.1.4.11. Original Kegg Entry Description for “PLCZ1, MGC149685, NYD-SP27, PLCzeta”: phospholipase C, zeta 1 (EC:3.1.4.11)
- MYLK: symbol qual_MYLK; KEGG hsa:4638; KEGG hsa:85366; KEGG hsa:91807; GeneID 4638; GeneID 85366; GeneID 91807; OMIM:600922; OMIM:606566. Original Kegg Entry Description for “MYLK, AAT7, DKFZp686I10125, FLJ12216, KRP, MLCK, MLCK1, MLCK108, MLCK210, MSTP083, MYLK1, smMLCK”: myosin light chain kinase Description for “MYLK2, KMLC, MLCK, MLCK2, skMLCK”: myosin light chain kinase 2 (EC:2.7.11.18) Description for “MYLK3, MGC126319, MGC126320, MLCK, MLCK2, caMLCK”: myosin light chain kinase 3 (EC:2.7.11.18)
- PLCD: symbol qual_PLCD; KEGG hsa:113026; KEGG hsa:5333; KEGG hsa:84812; GeneID 113026; GeneID 5333; GeneID 84812; OMIM:608795; OMIM:602142. Original Kegg Entry Description for “PLCD3, MGC71172”: phospholipase C, delta 3 (EC:3.1.4.11) Description for “PLCD1, NDNC3”: phospholipase C, delta 1 (EC:3.1.4.11) Description for “PLCD4, MGC12837”: phospholipase C, delta 4 (EC:3.1.4.11)
- ITPR: symbol qual_ITPR; KEGG hsa:3708; KEGG hsa:3709; KEGG hsa:3710; GeneID 3708; GeneID 3709; GeneID 3710; OMIM:147265; OMIM:600144. Original Kegg Entry Description for “ITPR1, DKFZp313E1334, DKFZp313N1434, INSP3R1, IP3R, IP3R1, SCA15, SCA16”: inositol 1,4,5-trisphosphate receptor, type 1 Description for “ITPR2, IP3R2”: inositol 1,4,5-trisphosphate receptor, type 2 Description for “ITPR3, FLJ36205, IP3R, IP3R3”: inositol 1,4,5-trisphosphate receptor, type 3
- PHK: symbol qual_PHK; KEGG hsa:5255; KEGG hsa:5256; KEGG hsa:5257; KEGG hsa:5260; KEGG hsa:5261; GeneID 5255; GeneID 5256; GeneID 5257. Original Kegg Entry Description for “PHKA1, MGC132604, PHKA”: phosphorylase kinase, alpha 1 (muscle) (EC:2.7.11.19) Description for “PHKA2, GSD9A, MGC133071, PHK, PYK, PYKL, XLG, XLG2”: phosphorylase kinase, alpha 2 (liver) (EC:2.7.11.19) Description for “PHKB, DKFZp781E15103, FLJ41698”: phosphorylase kinase, beta Description for “PHKG1, PHKG”: phosphorylase kinase, gamma 1 (muscle) (EC:2.7.11.19) Description for “PHKG2, GSD9C”: phosphorylase kinase, gamma 2 (testis) (EC:2.7.11.19 2.7.11.1 2.7.11.26)
- RYR: symbol qual_RYR; KEGG hsa:6261; KEGG hsa:6262; KEGG hsa:6263; GeneID 6261; GeneID 6262; GeneID 6263; OMIM:180901; OMIM:180902. Original Kegg Entry Description for “RYR1, CCO, MHS, MHS1, RYDR, RYR, RYR-1, SKRR”: ryanodine receptor 1 (skeletal) Description for “RYR2, ARVC2, ARVD2, RYR-2, RyR, VTSIP”: ryanodine receptor 2 (cardiac) Description for “RYR3”: ryanodine receptor 3
- PLCB: symbol qual_PLCB; KEGG hsa:23236; KEGG hsa:5330; KEGG hsa:5331; KEGG hsa:5332; GeneID 23236; GeneID 5330; GeneID 5331; GeneID 5332. Original Kegg Entry Description for “PLCB1, EIEE12, FLJ45792, PI-PLC, PLC-154, PLC-I, PLC154, PLCB1A, PLCB1B”: phospholipase C, beta 1 (phosphoinositide-specific) (EC:3.1.4.11) Description for “PLCB2, FLJ38135”: phospholipase C, beta 2 (EC:3.1.4.11) Description for “PLCB3, FLJ37084”: phospholipase C, beta 3 (phosphatidylinositol-specific) (EC:3.1.4.11) Description for “PLCB4, FLJ16169, PI-PLC”: phospholipase C, beta 4 (EC:3.1.4.11)
- TRPC1: symbol qual_TRPC1; KEGG hsa:7220; GeneID 7220; OMIM:602343; Ensembl ENSG00000144935; UniProt P48995 TRPC1; hgnc HGNC:12333. Original Kegg Entry Description for “TRPC1, HTRP-1, MGC133334, MGC133335, TRP1”: transient receptor potential cation channel, subfamily C, member 1
- CACNA1: symbol qual_CACNA1; KEGG hsa:775; KEGG hsa:776; KEGG hsa:778; KEGG hsa:779; GeneID 775; GeneID 776; GeneID 778; GeneID 779. Original Kegg Entry Description for “CACNA1C, CACH2, CACN2, CACNL1A1, CCHL1A1, CaV1.2, MGC120730, TS”: calcium channel, voltage-dependent, L type, alpha 1C subunit Description for “CACNA1D, CACH3, CACN4, CACNL1A2, CCHL1A2, Cav1.3”: calcium channel, voltage-dependent, L type, alpha 1D subunit Description for “CACNA1F, AIED, COD3, COD4, CORDX, CORDX3, CSNB2, CSNB2A, CSNBX2, Cav1.4, JM8, JMC8, OA2”: calcium channel, voltage-dependent, L type, alpha 1F subunit Description for “CACNA1S, CACNL1A3, CCHL1A3, Cav1.1, HOKPP, HOKPP1, MHS5, TTPP1, hypoPP”: calcium channel, voltage-dependent, L type, alpha
- CACNA1: symbol qual_CACNA1_1; KEGG hsa:773; KEGG hsa:774; KEGG hsa:777; GeneID 773; GeneID 774; GeneID 777; OMIM:601011; OMIM:601012. Original Kegg Entry Description for “CACNA1A, APCA, BI, CACNL1A4, CAV2.1, EA2, FHM, HPCA, MHP, MHP1, SCA6”: calcium channel, voltage-dependent, P/Q type, alpha 1A subunit Description for “CACNA1B, BIII, CACNL1A5, CACNN, Cav2.2”: calcium channel, voltage-dependent, N type, alpha 1B subunit Description for “CACNA1E, BII, CACH6, CACNL1A6, Cav2.3”: calcium channel, voltage-dependent, R type, alpha 1E subunit
- CCKAR: symbol qual_CCKAR; KEGG hsa:10800; KEGG hsa:1128; KEGG hsa:1129; KEGG hsa:1131; KEGG hsa:146; KEGG hsa:147; KEGG hsa:148; KEGG hsa:185. Original Kegg Entry Description for “CYSLTR1, CYSLT1, CYSLT1R, CYSLTR, HG55, HMTMF81, MGC46139”: cysteinyl leukotriene receptor 1 Description for “CHRM1, HM1, M1, M1R, MGC30125”: cholinergic receptor, muscarinic 1 Description for “CHRM2, FLJ43243, HM2, MGC120006, MGC120007”: cholinergic receptor, muscarinic 2 Description for “CHRM3, HM3”: cholinergic receptor, muscarinic 3 Description for “ADRA1D, ADRA1, ADRA1A, ADRA1R, ALPHA1, DAR, dJ779E11.2”: adrenergic, alpha-1D-, receptor Description for “ADRA1B, ADRA1, ALPHA1BAR”: adrenergic, alpha-1B-, receptor Description for “ADRA1A, ADRA1C, ADRA1L1,
- CALM: symbol qual_CALM; KEGG hsa:163688; KEGG hsa:51806; KEGG hsa:801; KEGG hsa:805; KEGG hsa:808; KEGG hsa:810; GeneID 163688; GeneID 51806. Original Kegg Entry Description for “CALML6, CAGLP”: calmodulin-like 6 Description for “CALML5, CLSP”: calmodulin-like 5 Description for “CALM1, CALM2, CALM3, CALML2, CAMI, DD132, PHKD, caM”: calmodulin 1 (phosphorylase kinase, delta) (EC:2.7.11.19) Description for “CALM2, CALM1, CALM3, CAMII, FLJ99410, PHKD, PHKD2”: calmodulin 2 (phosphorylase kinase, delta) (EC:2.7.11.19) Description for “CALM3, CALM1, CALM2, PHKD, PHKD3”: calmodulin 3 (phosphorylase kinase, delta) (EC:2.7.11.19) Description for “CALML3, CLP”: calmodulin-like 3
- TNNC: symbol qual_TNNC; KEGG hsa:7125; KEGG hsa:7134; GeneID 7125; GeneID 7134; OMIM:191039; OMIM:191040; Ensembl ENSG00000101470; Ensembl ENSG00000114854. Original Kegg Entry Description for “TNNC2”: troponin C type 2 (fast) Description for “TNNC1, CMD1Z, CMH13, TN-C, TNC, TNNC”: troponin C type 1 (slow)
- SLC25A: symbol qual_SLC25A; KEGG hsa:291; KEGG hsa:292; KEGG hsa:293; KEGG hsa:83447; GeneID 291; GeneID 292; GeneID 293; GeneID 83447. Original Kegg Entry Description for “SLC25A4, AAC1, ANT, ANT1, PEO2, PEO3, T1”: solute carrier family 25 (mitochondrial carrier; adenine nucleotide translocator), member 4 Description for “SLC25A5, 2F1, AAC2, ANT2, T2, T3”: solute carrier family 25 (mitochondrial carrier; adenine nucleotide translocator), member 5 Description for “SLC25A6, AAC3, ANT3, ANT3Y, MGC17525”: solute carrier family 25 (mitochondrial carrier; adenine nucleotide translocator), member 6 Description for “SLC25A31, AAC4, ANT4, DKFZp434N1235, SFEC35kDa”: solute carrier family 25 (mitochondrial carrier; adenine nucleotide tr
- ADCY: symbol qual_ADCY_1; KEGG hsa:107; KEGG hsa:108; KEGG hsa:109; KEGG hsa:113; KEGG hsa:114; KEGG hsa:115; KEGG hsa:196883; GeneID 107. Original Kegg Entry Description for “ADCY1, AC1”: adenylate cyclase 1 (brain) (EC:4.6.1.1) Description for “ADCY2, AC2, FLJ16822, FLJ45092, HBAC2, KIAA1060, MGC133314”: adenylate cyclase 2 (brain) (EC:4.6.1.1) Description for “ADCY3, AC3, KIAA0511”: adenylate cyclase 3 (EC:4.6.1.1) Description for “ADCY7, AC7, FLJ36387, KIAA0037”: adenylate cyclase 7 (EC:4.6.1.1) Description for “ADCY8, AC8, ADCY3, HBAC1”: adenylate cyclase 8 (brain) (EC:4.6.1.1) Description for “ADCY9, AC9, FLJ12046”: adenylate cyclase 9 (EC:4.6.1.1) Description for “ADCY4, AC4”: adenylate cyclase 4 (EC:4.6.1.1)
- ATP2A: symbol qual_ATP2A; KEGG hsa:487; KEGG hsa:488; KEGG hsa:489; GeneID 487; GeneID 488; GeneID 489; OMIM:108730; OMIM:108740. Original Kegg Entry Description for “ATP2A1, ATP2A, SERCA1”: ATPase, Ca++ transporting, cardiac muscle, fast twitch 1 (EC:3.6.3.8) Description for “ATP2A2, ATP2B, DAR, DD, DKFZp686P0211, FLJ20293, FLJ38063, MGC45367, SERCA2”: ATPase, Ca++ transporting, cardiac muscle, slow twitch 2 (EC:3.6.3.8) Description for “ATP2A3, SERCA3”: ATPase, Ca++ transporting, ubiquitous
- DRD1: symbol qual_DRD1; KEGG hsa:1128; KEGG hsa:1131; KEGG hsa:1133; KEGG hsa:135; KEGG hsa:136; KEGG hsa:153; KEGG hsa:154; KEGG hsa:155. Original Kegg Entry Description for “CHRM1, HM1, M1, M1R, MGC30125”: cholinergic receptor, muscarinic 1 Description for “CHRM3, HM3”: cholinergic receptor, muscarinic 3 Description for “CHRM5, HM5, MGC41838”: cholinergic receptor, muscarinic 5 Description for “ADORA2A, ADORA2, RDC8, hA2aR”: adenosine A2a receptor Description for “ADORA2B, ADORA2”: adenosine A2b receptor Description for “ADRB1, ADRB1R, B1AR, BETA1AR, RHR”: adrenergic, beta-1-, receptor Description for “ADRB2, ADRB2R, ADRBR, B2AR, BAR, BETA2AR”: adrenergic, beta-2-, receptor, surface Description for “ADRB3, BETA3AR, FLJ99960”: a
- PLN: symbol qual_PLN; KEGG hsa:5350; GeneID 5350; OMIM:172405; Ensembl ENSG00000198523; UniProt P26678 PLN; UniProt Q5R352; hgnc HGNC:9080. Original Kegg Entry Description for “PLN, CMD1P, CMH18, PLB”: phospholamban
- PRK: symbol qual_PRK; KEGG hsa:5566; KEGG hsa:5567; KEGG hsa:5568; KEGG hsa:5613; GeneID 5566; GeneID 5567; GeneID 5568; GeneID 5613. Original Kegg Entry Description for “PRKACA, MGC102831, MGC48865, PKACA”: protein kinase, cAMP-dependent, catalytic, alpha (EC:2.7.11.11) Description for “PRKACB, DKFZp781I2452, MGC41879, MGC9320, PKACB”: protein kinase, cAMP-dependent, catalytic, beta (EC:2.7.11.11) Description for “PRKACG, KAPG, PKACg”: protein kinase, cAMP-dependent, catalytic, gamma (EC:2.7.11.11) Description for “PRKX, PKX1”: protein kinase, X-linked (EC:2.7.11.1)
- GNA: symbol qual_GNA_1; KEGG hsa:2774; KEGG hsa:2778; GeneID 2774; GeneID 2778; OMIM:139312; OMIM:139320; Ensembl ENSG00000141404; Ensembl ENSG00000087460. Original Kegg Entry Description for “GNAL”: guanine nucleotide binding protein (G protein), alpha activating activity polypeptide, olfactory type Description for “GNAS, AHO, C20orf45, GNAS1, GPSA, GSA, GSP, MGC33735, NESP, PHP1A, PHP1B, PHP1C, POH”: GNAS complex locus
- CACNA1: symbol qual_CACNA1_2; KEGG hsa:8911; KEGG hsa:8912; KEGG hsa:8913; GeneID 8911; GeneID 8912; GeneID 8913; OMIM:608230; OMIM:607904. Original Kegg Entry Description for “CACNA1I, Cav3.3, KIAA1120, ca(v)3.3”: calcium channel, voltage-dependent, T type, alpha 1I subunit Description for “CACNA1H, CACNA1HB, Cav3.2, ECA6, EIG6, FLJ90484”: calcium channel, voltage-dependent, T type, alpha 1H subunit Description for “CACNA1G, Ca(V)T.1, Cav3.1, MGC117234, NBR13”: calcium channel, voltage-dependent, T type, alpha 1G subunit
- ATP2B: symbol qual_ATP2B; KEGG hsa:490; KEGG hsa:491; KEGG hsa:492; KEGG hsa:493; GeneID 490; GeneID 491; GeneID 492; GeneID 493. Original Kegg Entry Description for “ATP2B1, PMCA1, PMCA1kb”: ATPase, Ca++ transporting, plasma membrane 1 (EC:3.6.3.8) Description for “ATP2B2, PMCA2, PMCA2a, PMCA2i”: ATPase, Ca++ transporting, plasma membrane 2 (EC:3.6.3.8) Description for “ATP2B3, PMCA3, PMCA3a”: ATPase, Ca++ transporting, plasma membrane 3 (EC:3.6.3.8) Description for “ATP2B4, ATP2B2, DKFZp686G08106, DKFZp686M088, MXRA1, PMCA4, PMCA4b, PMCA4x”: ATPase, Ca++ transporting, plasma membrane 4 (EC:3.6.3.8)
- undefined: symbol qual_undefined; KEGG hsa:7416; KEGG hsa:7417; KEGG hsa:7419; KEGG hsa:5481; KEGG hsa:291; KEGG hsa:292; KEGG hsa:293; KEGG hsa:83447. Original Kegg Entry This species is a group, consisting of 3 components: VDAC PPID SLC25A

Logical rules
- GNA (qual_GNA_1): 
   inputs: DRD1 (activates)
- ADCY (qual_ADCY_1): 
   inputs: GNA (qual_GNA_1) (activates)
- PLN: 
   inputs: PRK (inhibits)
- ATP2A: 
   inputs: PLN (inhibits)
- PLCG: 
   inputs: EGFR (activates)
- MYLK: 
   inputs: CALM (activates)
- CALM: 
   inputs: PHK (regulates)
- CALM: 
   inputs: CHP2 (regulates)
- PRK: 
   inputs: ADCY (qual_ADCY_1) (regulates)
- ITPR: 
   inputs: PLCD (regulates)
- ITPR: 
   inputs: PLCB (regulates)
- ITPR: 
   inputs: PLCG (regulates)
- ITPR: 
   inputs: PLCE1 (regulates)
- ITPR: 
   inputs: PLCZ1 (regulates)
- PRKC: 
   inputs: PLCD (regulates)
- PRKC: 
   inputs: PLCB (regulates)
- PRKC: 
   inputs: PLCG (regulates)
- PRKC: 
   inputs: PLCE1 (regulates)
- PRKC: 
   inputs: PLCZ1 (regulates)
- RYR: 
   inputs: CD38 (regulates)
- Na+: 
   inputs: SLC8A (regulates)
- cAMP: 
   inputs: PLCE1 (regulates)
- ATP: 
   inputs: CD38 (regulates)
- NADH: 
   inputs: CD38 (regulates)
- Ca2+: 
   inputs: SLC8A (regulates)
- Ca2+: 
   inputs: ATP2A (regulates)
- Ca2+: 
   inputs: undefined (regulates)
- NAADP: 
   inputs: CD38 (regulates)
- Ca2+: 
   inputs: ATP2B (regulates)
- GNA (qual_GNA): 
   inputs: CCKAR (activates)
- PLCB: 
   inputs: GNA (qual_GNA) (activates)
- Ca2+: 
   inputs: RYR (regulates)
- Ca2+: 
   inputs: ITPR (regulates)
- Ca2+: 
   inputs: TNNC (regulates)
- Ca2+: 
   inputs: CALM (regulates)
- Ca2+: 
   inputs: PTK2B (regulates)
- Ca2+: 
   inputs: PRKC (regulates)
- Ca2+: 
   inputs: ITPK (regulates)
- PDE1: 
   inputs: CALM (activates)
- ADCY (qual_ADCY): 
   inputs: CALM (activates)
- NOS: 
   inputs: CALM (regulates)
- CALM: 
   inputs: CAMK (regulates)
- Na+: 
   inputs: SLC8A (regulates)
- Ca2+: 
   inputs: SLC8A (regulates)
- Ca2+: 
   inputs: TRPC1 (regulates)
- Ca2+: 
   inputs: CACNA1 (qual_CACNA1) (regulates)
- Ca2+: 
   inputs: CACNA1 (qual_CACNA1_1) (regulates)
- Ca2+: 
   inputs: CACNA1 (qual_CACNA1_2) (regulates)
- Ca2+: 
   inputs: P2RX5 (regulates)
- PLCD: 
   inputs: Ca2+ (regulates)